trimethyllysine
Gallus gallus, Comparative Toxicogenomics Database, MeSH C003712

Effects on cell and tissue processes:
- [Thiram affects amino acid metabolic process] which results in decreased abundance of trimethyllysine, in Heart (PMID 36288636)
